Text mining of the figure suggests these Homo sapiens genes: COL1A1, COL1A2, SAG, MYC, ZNF346

Caption: Schematic representation of the role of oxylipins in the control of leaf senescence. Under optimal growing conditions (lower panel) leaves only produce small amounts of oxylipins as a result of low lipid peroxidation induced by mild levels of reactive oxygen species (ROS). Such conditions inhibit the jasmonic acid signaling pathway and JASMONATE ZIM-DOMAIN PROTEIN (JAZ) represses expression of MYC transcription factors, while low levels of lipid hydroperoxides and malondialdehyde (MDA) induce the production of antioxidants that enable ROS control in plant cells. During senescence (upper panel), jasmonic acid plays a prominent role in the activation of senescence-associated genes (SAGs) and expression of chlorophyll catabolic enzymes such as pheophorbide a (PAO1) that contribute to chlorophyll degradation and programmed cell death with a tight control of ROS production and oxylipin formation by antioxidant systems.
Paper: Oxylipins in plastidial retrograde signaling. Paula Muñoz, et al. Redox Biol. 2020 Oct;37:101717. PMC7511966, F3
Pathway figure: Role of oxylipins in the control of leaf senescence
